N2-Succinyl-L-ornithine (cpd02160) in ModelSEED biochemistry

formula C9H15N2O5, charge -1, mass 231.0; SMILES [NH3+]CCC[C@H](NC(=O)CCC(=O)[O-])C(=O)[O-]; InChIKey VWXQFHJBQHTHMK-LURJTMIESA-M

Synonyms: (2S)-5-Amino-2-(3-carboxypropanoylamino)pentanoic acid; (2S)-5-ammonio-2-[(3-carboxylatopropanoyl)amino]pentanoate; N(2)-succinyl-L-ornithine; N2-succinylornithine

KEGG C03415; MetaCyc N2-SUCCINYLORNITHINE; ChEBI 58514; BiGG sucorn

Formed in:
- 2 H2O + 2 H+ + N2-Succinyl-L-arginine => CO2 + 2 NH3 + N2-Succinyl-L-ornithine (rxn02927, EC 2.6.1.69, 3.5.3.23)
- Ornithine + Succinyl-CoA <=> CoA + H+ + N2-Succinyl-L-ornithine (rxn24306, EC 2.3.1.109)
Consumed in:
- 2-Oxoglutarate + N2-Succinyl-L-ornithine <=> L-Glutamate + N-Succinyl-L-glutamate 5-semialdehyde (rxn02944, EC 2.6.1.13, 2.6.1.81)
- Carbamoylphosphate + N2-Succinyl-L-ornithine <=> Phosphate + H+ + N-Succinyl-L-citrulline (rxn14372, EC 2.1.3.11)